Dynamic regulation of inter-organelle communication by ubiquitylation controls skeletal muscle development and disease onset.
Source: Biofactoid, through Pathway Commons. Organism: Homo sapiens.
These relations were computed from reaction records, so a cited paper may support only one of the underlying steps.

Network:
- KLHL40 changes the state of SAR1A.

Genes (2): KLHL40, SAR1A